Fatty acid biosynthesis in Shigella boydii serotype 18 (strain CDC 3083-94 / BS512)

Class: Lipid metabolism

Member: Acyl carrier protein, gene acpP (SbBS512_E2230), UniProt B2U527
  Location: Cytoplasm
  Function: Carrier of the growing fatty acid chain in fatty acid biosynthesis.
  Evidence for the pathway: by sequence model
Member: 3-hydroxydecanoyl-[acyl-carrier-protein] dehydratase, gene fabA (SbBS512_E2362), UniProt B2TTU1, EC 4.2.1.59, 5.3.3.14
  a (3R)-hydroxyacyl-[ACP] = a (2E)-enoyl-[ACP] + H2O [RHEA:13097]
  (3R)-hydroxydecanoyl-[ACP] = (2E)-decenoyl-[ACP] + H2O [RHEA:41860]
  (2E)-decenoyl-[ACP] = (3Z)-decenoyl-[ACP] [RHEA:23568]
  Location: Cytoplasm
  Evidence for the pathway: by sequence model
